Organism: Saccharomyces cerevisiae S288C
Source: YeastPathways SGD 22.5

Reaction steps:
1. L-aspartate + IMP + GTP => 2 H+ + adenylo-succinate + phosphate + GDP (EC 6.3.4.4)
   enzyme: adenylosuccinate synthetase, encoded by ADE12 (YNL220W); cofactors: Mg2+; inhibited by ATP, GMP (competitive), chloride, Zn2+, ADP, hydroxylamine (competitive), GDP (competitive), Mn2+, AMP; evidence: experimental. Note: Adenylosuccinate synthetase catalyzes the first reaction in the synthesis of AMP [PMID 9668204, 10417315].
2. adenylo-succinate => fumarate + AMP (EC 4.3.2.2)
   enzyme: adenylosuccinate lyase, encoded by ADE13 (YLR359W); evidence: experimental
3. AMP + ATP <=> 2 ADP (EC 2.7.4.3)
   enzyme: bifunctional uridylate/adenylate kinase, encoded by URA6 (YKL024C)
   enzyme: AMP kinase, encoded by ADK1 (YDR226W); cofactors: Mg2+; Km ADP 270 µM, ATP 54 µM, AMP 58 µM; evidence: experimental, PMID 3004985, 2848829

Genes (5): ADE12, ADE13, URA6, ADK1, ADK2

This is the pathway adenosine ribonucleotides de novo biosynthesis

Identifier: PWY-7219
Pathway class: Purine Riboucleotide De Novo Biosynthesis
Part of: superpathway of adenosine nucleotides de novo biosynthesis II
Linked pathways: L-aspartate -> L-aspartate biosynthesis; IMP -> Inosine-5'-phosphate Biosynthesis
